EC 3.1.3.72: 5-phytase (BRENDA)
BRENDA pathways: degradation of aromatic, nitrogen containing compounds; myo-inositol biosynthesis
KEGG pathways: Aminobenzoate degradation; Inositol phosphate metabolism; Microbial metabolism in diverse environments
MetaCyc pathways: phytate degradation I

Scott, J.J.; Loewus, F.A. A calcium-activated phytase from pollen of Lilium longiflorum (1986), Plant Physiol., 82, 333-335.
Organisms: Lilium longiflorum
Protein: cv. Nellie White
Natural substrates and products: myo-inositol-1,2,3,4,5,6-hexakisphosphate + H2O -> myo-inositol-1,2,3,4,6-pentakisphosphate + phosphate (enzyme activity may be regulated by the intracellular Ca2+ concentration)
Substrates and products: myo-inositol-1,2,3,4,5,6-hexakisphosphate + H2O -> myo-inositol-1,2,3,4,6-pentakisphosphate + phosphate
Metals and ions: Ca2+ (at concentrations equimolar to the substrate: 313% activation, but inhibitory at higher concentrations); not activated by Mg2+, Mn2+, Cu2+ and Co2+; Sr2+ (activates)
Inhibitors (-): Ca2+ (at concentrations equimolar to the substrate: 313% activation, but inhibitory at higher concentrations); EDTA (0.5 mM: 35% inhibition, 5 mM: 94% inhibition); Mg2+; Mn2+
KM: 0.0072 mM for myo-inositol-1,2,3,4,5,6-hexakisphosphate (in presence of Ca2+)
Specific activity: 0.066 µmol/min/mg
Source tissue: pollen
Molecular weight: 88000 Da (gel filtration)
pH optimum: 8 (most active in Tris-maleate, rather than in Bicine buffer)
Temperature optimum: 55-60 °C
Purification: partial purification, extraction with 0.1% Triton X-100 increases recovery by nearly 4fold

Baldi, B.G.; Scott, J.J.; Everard, J.D.; Loewus, F.A. Localization of constitutive phytases in lily pollen and properties of the pH 8 form (1988), Plant Sci., 56, 137-147.
Organisms: Lilium longiflorum, Pinus ponderosa, Typha latifolia
Protein: cv. Nellie White [Lilium longiflorum]
Natural substrates and products: myo-inositol-1,2,3,4,5,6-hexakisphosphate + H2O -> myo-inositol-1,2,3,4,6-pentakisphosphate + phosphate (important component of phytic acid metabolism, constitutive enzyme) [Lilium longiflorum]
Substrates and products: myo-inositol pentakisphosphates are no good substrates, terminal hydrolysis to myo-inositol trisphosphate [Lilium longiflorum]; myo-inositol-1,2,3,4,5,6-hexakisphosphate + H2O -> myo-inositol-1,2,3,4,6-pentakisphosphate + phosphate (high substrate specificity for phytic acid) [Lilium longiflorum]
Metals and ions: Ca2+ (activates) [Lilium longiflorum]; Ca2+ (dependence on Ca2+) [Lilium longiflorum]
Inhibitors (-): EDTA (5 mM, complete inhibition due to a dependence on Ca2+) [Lilium longiflorum]; not inhibited by flouride [Lilium longiflorum]
Localisation: membrane (integral component of the storage body membrane) [Lilium longiflorum]
Source tissue: pollen [Pinus ponderosa, Typha latifolia]; pollen (localized in mature pollen, germination results in a rapid increase of enzyme that persists at the higher level for at least 6 h) [Lilium longiflorum]; pollen (at the inner surfaces of storage bodies, the phytin-containing organelles in pollen, integral component of the membrane) [Lilium longiflorum]
pH optimum: 8 [Lilium longiflorum]
Temperature optimum: 37 °C (assay at) [Lilium longiflorum]
Thermal stability: heat stable [Lilium longiflorum]; 55 °C (40 min: no loss of activity, 80 min: 50% loss of activity) [Lilium longiflorum]
Purification: recovery is most complete when detergent or phospholipase C is included in extracting medium [Lilium longiflorum]
Names used: pH 8 phytase [Lilium longiflorum]

Barrientos, L.; Scott, J.J.; Murthy, P.P.N. Specificity of hydrolysis of phytic acid by alkaline phytase from lily pollen (1994), Plant Physiol., 106, 1489-1495.
Organisms: Lilium longiflorum
Protein: cv. Nellie White
Natural substrates and products: myo-inositol-1,2,3,4,5,6-hexakisphosphate + H2O -> myo-inositol-1,2,3,4,6-pentakisphosphate + phosphate (phytic acid is a major component of seeds and pollen grains, localized in membrane-bound phytic-rich granules)
Substrates and products: two subsequent dephosphorylations occur adjacent to the D-5 hydroxyl group to yield myo-inositol-1,2,3-trikisphosphate as the final product, rates of removal of the second and third phosphates are significantly lower, possibly due to reduced specificity for IP5 and IP4 and inhibition by the phosphate released, IP4: only one isomer, either I-1,2,3,4-P4 or its enantiomer I-1,2,3,6-P4, no further hydrolysis of IP3; myo-inositol-1,2,3,4,5,6-hexakisphosphate + H2O -> myo-inositol-1,2,3,4,6-pentakisphosphate + phosphate (hydrolysis of the phosphate ester at the D-5 position; product: symmetrical product, only isomer of IP5 as product); myo-inositol-1,2,3,4,5,6-hexakisphosphate + H2O -> myo-inositol-1,2,3,4,6-pentakisphosphate + phosphate (high substrate specificity for phytic acid; product: symmetrical product, only isomer of IP5 as product); myo-inositol-1,2,3,4,5,6-hexakisphosphate + H2O -> myo-inositol-1,2,3,4,6-pentakisphosphate + phosphate (myo-inositol-1,2,3,4,5,6-hexakisphosphate is identical with phytic acid; product: symmetrical product, only isomer of IP5 as product)
Metals and ions: Ca2+ (activates)
Inhibitors (-): not inhibited by 10 mM flouride; phosphate (inhibition by the phosphate released from enzyme)
Specific activity: 0.006 µmol/min/mg (in crude extracts); 0.019 µmol/min/mg (in DEAE-purified preparations)
Source tissue: pollen
pH optimum: 8
Temperature optimum: 37 °C (assay at)
Stability: unstable, large loss of activity during the purification procedures
Names used: alkaline phytase

Scott, J.J. Alkaline phytase activity in nonionic detergent extracts of legume seeds (1991), Plant Physiol., 95, 1298-1301.
Organisms: Medicago sativa, Phaseolus vulgaris, Pisum sativum
Protein: vars. Pinto, Navy, Red Kidney, Chili No. 494071, Netherlands No. 477020 and 486345, Black Beauty Turtle, Black Turtle G-0681 and T-39 [Phaseolus vulgaris]; var. Early Alaska [Pisum sativum]
Substrates and products: myo-inositol-1,2,3,4,5,6-hexakisphosphate + H2O -> myo-inositol-1,2,3,4,6-pentakisphosphate + phosphate (myo-inositol-1,2,3,4,5,6-hexakisphosphate is identical with phytic acid) [Phaseolus vulgaris, Pisum sativum, Medicago sativa]
Metals and ions: Ca2+ (activates at a concentration equal to the substrate, but higher concentrations result in the precipitation of the substrate as calcium phytate and strongly inhibit enzyme activity, 10 mM EGTA prevents the calcium effect) [Phaseolus vulgaris, Pisum sativum, Medicago sativa]
Inhibitors (-): Ca2+ (activates at a concentration equal to the substrate, but higher concentrations result in the precipitation of the substrate as calcium phytate and strongly inhibit enzyme activity) [Medicago sativa, Phaseolus vulgaris, Pisum sativum]; not inhibited by flouride [Medicago sativa, Phaseolus vulgaris, Pisum sativum]
Source tissue: seed (dormant seeds) [Phaseolus vulgaris, Pisum sativum, Medicago sativa]
pH optimum: 8 [Phaseolus vulgaris, Pisum sativum, Medicago sativa]
Temperature optimum: 37 °C (assay at) [Phaseolus vulgaris, Pisum sativum, Medicago sativa]
Purification: in absence of Triton X-100, very little enzyme activity is extracted from seeds [Phaseolus vulgaris, Pisum sativum, Medicago sativa]
Names used: alkaline phytase [Phaseolus vulgaris, Pisum sativum, Medicago sativa]

Jog, S.P.; Garchow, B.G.; Mehta, B.D.; Murthy, P.P.N. Alkaline phytase from lily pollen: Investigation of biochemical properties (2005), Arch. Biochem. Biophys., 440, 133-140.
Organisms: Lilium longiflorum
Protein: cv. Nellie White
Substrates and products: myo-inositol-1,2,3,4,5,6-hexakisphosphate + H2O -> myo-inositol-1,2,3,4,6-pentakisphosphate + phosphate; p-nitrophenyl phosphate + H2O -> p-nitrophenol + phosphate
Metals and ions: (NH4)2SO4 (0.166 M, enhances activity); Ca2+ (activates, enzyme retains low level of activity even in Ca2+-free medium); K2SO4 (0.166 M, enhances activity); KCl (0.5 M, activates); Na2SO4 (0.166 M, enhances activity); NaCl (0.5 M, activates); NH4Cl (0.5 M, enhances activity)
Inhibitors (-): EDTA; MgCl2 (0.166 M); MgSO4 (0.5 M); vanadate (0.25-3 mM, 78-83% inhibition)
KM: 0.081 mM for myo-inositol-1,2,3,4,5,6-hexakisphosphate (37°C, pH 8.0); 0.372 mM for p-nitrophenyl phosphate (37°C, pH 7.0)
Source tissue: pollen
pH optimum: 7 (activity with p-nitrophenyl phosphate); 8 (activity with myo-inositol-1,2,3,4,5,6-hexakisphosphate)
Temperature optimum: 55 °C
Thermal stability: 50 °C (10 min, stable); 55 °C (10 min, 60% loss of activity in assay containing CaCl2, compared to 40% in absence of CaCl2)
Names used: alkaline phytase

Gulati, H.K.; Chadha, B.S.; Saini, H.S. Production and characterization of thermostable alkaline phytase from Bacillus laevolacticus isolated from rhizosphere soil (2007), J. Ind. Microbiol. Biotechnol., 34, 91-98.
Organisms: Sporolactobacillus laevolacticus
Substrates and products: ADP + H2O -> ? (103% relative activity); AMP + H2O -> ? (5% relative activity); ATP + H2O -> ? (41% relative activity); Ca-phytate + H2O -> ? (133% relative activity); no activity with riboflurin phosphate; myo-inositol-1,2,3,4,5,6-hexakisphosphate + H2O -> myo-inositol-1,2,3,4,6-pentakisphosphate + phosphate; Na-phytate + H2O -> ? (100% relative activity); p-nitrophenyl phosphate + H2O -> p-nitrophenol + phosphate (5% relative activity); phenyl phosphate + H2O -> ? (32% relative activity)
Metals and ions: Ca2+ (Ca2+ dependent); Na+
Activators (+): sucrose poorly supports phytase production. Maximal phytase yield is obtained with 2% (v/v) inoculum, phytase activity decreases at lower and higher inoculum concentrations; NH4+ H2PO4- (can stimulate high-phytase production)
Inhibitors (-): CuSO4 (moderately inhibits phytase activity); EDTA (at 1 mM inhibits the enzyme activity up to 90% and completely at 5 mM concentration); MnSO4, CaCl2, MgSO4, NaCl, KCl, BaCl2 and CoCl2 show insignificant effect on enzyme activity; ZnSO4 (moderately inhibits phytase activity)
KM: 0.526 mM for Na-phytate
Specific activity: 1.94 µmol/min/mg (crude extract); 12.69 µmol/min/mg (partially purified phytase)
Subunits: 1 * 41000, SDS-PAGE, 1 * 46000, SDS-PAGE
Molecular weight: 41000 Da (1 * 41000, SDS-PAGE, 1 * 46000, SDS-PAGE); 46000 Da (1 * 41000, SDS-PAGE, 1 * 46000, SDS-PAGE)
pH optimum: 7 (partially purified phytase)
pH range: 3.5-8.5 (is catalytically active under alkaline pH range 8-10, showing 90% of the optimal activity)
Temperature optimum: 70 °C (partially purified phytase)
Thermal stability: 60 °C (ca. 80% activity at pH 8.0 for up to 3 h in the presence/absence of 5 mM CaCl2. In the presence/absence of 5 mM CaCl2, phytase is also stable at 80°C and shows ca. 100% of residual activity for 30 min at pH 8.0 and then declines sharply thereafter)
Purification: partially purified, 6.5fold, by gel filtration
Application: agriculture (partially purified enzyme shows properties that are suitable for animal feed applications)
Names used: alkaline phytase

Garchow, B.G.; Jog, S.P.; Mehta, B.D.; Monosso, J.M.; Murthy, P.P. Alkaline phytase from Lilium longiflorum: Purification and structural characterization (2006), Protein Expr. Purif., 46, 221-232.
Organisms: Lilium longiflorum
Substrates and products: myo-inositol-1,2,3,4,5,6-hexakisphosphate + H2O -> myo-inositol-1,2,3,4,6-pentakisphosphate + phosphate
Metals and ions: Na+
Specific activity: 0.017 µmol/min/mg (crude extract); 56 µmol/min/mg (3300fold purified enzyme)
Source tissue: pollen grain
Subunits: homodimer (in the range of 52000-55000, SDS-PAGE)
Molecular weight: 118000 Da (by Ferguson plot analysis)
pH optimum: 8
Storage: -80°C, stable for 4 weeks
Purification: selective precipitation by heat and ammonium sulfate followed by anion exchange and chromatofocusing chromatography and gel filtration, purified 3300fold, to homogeneity
Application: agriculture (useful as food and animal feed supplement)
Names used: alkaline phytase

Yang, M.; Johnson, S.C.; Murthy, P.P. Enhancement of alkaline phytase production in Pichia pastoris: influence of gene dosage, sequence optimization and expression temperature (2012), Protein Expr. Purif., 84, 247-254.
Organisms: Lilium longiflorum
Protein: Q0GYS2 (isoform Alp2)
Cloning: expression in Pichia pastoris
Application: synthesis (transgenic expression in Pichia pastoris. Increasing isoform Alp2 copy number is detrimental to heterologous expression, clones with one copy of wild-type Alp2 produce the highest activity, clones with two, four and seven or more copies produce 70%, 25% and 10% respectively, of enzyme activity. Use of a sequence-optimized Alp2 gene increases the yield of the active enzyme by 25-50% in one/two copy clones. Reducing the temperature during heterologous expression leads to increases of 1.2-20fold suggesting that protein folding and post-translational processes may be the dominant factors limiting ALP2 expression)
Names used: Alp2

Yang, M.; Teymorian, S.; Olivares, P.; Murthy, P. Extracellular expression of alkaline phytase in Pichia pastoris Influence of signal peptides, promoters and growth medium (2015), Biotechnol. Rep., 6, 112-118 .
Organisms: Lilium longiflorum
Protein: Q0GYS2
Natural substrates and products: myo-inositol hexakisphosphate + H2O -> myo-inositol pentakisphosphate + phosphate (phosphate cleavage position is not determined)
Source tissue: pollen
pH optimum: 8 (assay at)
Temperature optimum: 37 °C (assay at)
Cloning: recombinant extracellular expression of Lilium longiflorum alkaline phytase in Pichia pastoris strain X33. For analysis of the influence of the native signal sequences on alpha-MF-directed secretion, three expression constructs are generated by inserting three forms of rLlAlp2 downstream of the alpha-MF secretion signal in pPICZaAvectors: 1. full length optimized rLlAlp2 sequence (pPICZaA-op-rLlAlp2), 2. truncated oprLlAlp2 without QKTEL at the C-terminus (pPICZaA-op-LlAlp2DC), and 3. truncated op-rLlAlp2 without the first 19 aa at the N-terminus and without QKTEL at the C-terminus (pPICZaA-oprLlAlp2DNDC). By switching from the strong, tightly regulated promoter PAOX1 to the weaker, constitutive promoter PGAP and optimizing culture conditions, an 8 to 10fold increase in extracellular expression of rLlALP2 is achieved, optimization of culture conditions for enhanced expression, method evaluation, overview
Names used: alkaline phytase; LlALP2

Puhl, A.A.; Greiner, R.; Selinger, L.B. A protein tyrosine phosphatase-like inositol polyphosphatase from Selenomonas ruminantium subsp. lactilytica has specificity for the 5-phosphate of myo-inositol hexakisphosphate (2008), Int. J. Biochem. Cell Biol., 40, 2053-2064 .
Organisms: Selenomonas ruminantium subsp. lactilytica
Protein: phyA (Q0ZQJ3)
Substrates and products: the tyrosine phosphatase (PTP)-like inositol polyphosphatase from Selenomonas ruminantium subsp. lactilytica dephosphorylates myo-inositol hexakisphosphate (Ins P(6)) in vitro preferentially cleaving the 5-phosphate position. Enzyme PhyAsrl has a general specificity for polyphosphorylated myo-inositol substrates, but can also dephosphorylate molecules containing high energy diphosphate bonds in vitro. It can produce Ins(2)P via a highly unique and ordered pathway of sequential dephosphorylation: Ins P(6), Ins(1,2,3,4,6)P(5), D-Ins(1,2,3,6)P(4), Ins(1,2,3)P(3), and D/L-Ins(1,2)P(2)
pH optimum: 4.5
Temperature optimum: 55 °C
Cloning: gene phyAsrl, DNA and amino acid sequence determination and analysis, phyAsrl is constitutively expressed
Names used: alkaline phytase; PhyA (gene name, UniProt); PhyAsrl; PTP-like phytase (UniProt)

Pal Roy, M.; Mazumdar, D.; Dutta, S.; Saha, S.P.; Ghosh, S. Cloning and expression of phytase appA gene from Shigella sp. CD2 in Pichia pastoris and comparison of properties with recombinant enzyme expressed in E. coli (2016), PLoS ONE, 11, e0145745 .
Organisms: Shigella sp. CD2
Protein: F6IQ86 (isolated from wheat rhizosphere)
Natural substrates and products: myo-inositol hexakisphosphate + H2O -> 1D-myo-inositol pentakisphosphate + phosphate (phosphate cleavage position is not determined, cf. EC 3.1.3.8, 3.1.3.26, and 3.1.3.72)
Substrates and products: the enzyme shows no or poor activity with ATP, ADP, 4-nitrophenyl phosphate, diphosphate, glucose 6-phosphate, and fructose 6-phosphate
Metals and ions: Ca2+ (activates); Mg2+ (activates); Mn2+ (activates)
Inhibitors (-): Cu2+; EDTA; Fe2+; the recombinant enzyme shows resistance to trypsin; Zn2+
KM: 0.18 mM for myo-inositol hexakisphosphate (pH 5.5, 37°C, recombinant non-glycosylated enzyme expressed from Escherichia coli); 0.22 mM for myo-inositol hexakisphosphate (pH 5.5, 37°C, recombinant glycosylated enzyme expressed from Pichia pastoris)
kcat: 720 s-1 for myo-inositol hexakisphosphate (pH 5.5, 37°C, recombinant glycosylated enzyme expressed from Pichia pastoris); 2230 s-1 for myo-inositol hexakisphosphate (pH 5.5, 37°C, recombinant non-glycosylated enzyme expressed from Escherichia coli)
kcat/KM: 3272.7 mM-1 s-1 for myo-inositol hexakisphosphate (pH 5.5, 37°C, recombinant glycosylated enzyme expressed from Pichia pastoris); 12389 mM-1 s-1 for myo-inositol hexakisphosphate (pH 5.5, 37°C, recombinant non-glycosylated enzyme expressed from Escherichia coli)
Specific activity: 967 µmol/min/mg (purified recombinant glycosylated enzyme expressed from Pichia pastoris, pH 5.5, 37°C); 2982 µmol/min/mg (purified recombinant non-glycosylated enzyme expressed from Escherichia coli, pH 5.5, 37°C)
Localisation: extracellular
Post-translational modification: glycoprotein (enzyme AppAS contains three potential sites of N-glycosylation, recombinant nontagged enzyme from Pichia pastoris strain GS115(his4) is glycosylated, deglycosylation of rAppAP is carried out using Endo H deglycosylase)
Subunits: x * 59000-65000, recombinant glycosylated enzyme from Pichia pastoris, SDS-PAGE, x * 45000, recombinant deglycosylated enzyme from Pichia pastoris, SDS-PAGE; AppAS contains three potential sites of N-glycosylation, a putative signal peptide of 22 amino acids at N-terminal end and 8 cysteine residues among which 99-130, 200-210, 404-413 are the most possible disulfide bond pairs. The calculated molecular mass of the protein with and without the signal sequence are about 47 and 45 kDa, respectively
pH optimum: 5.5 (recombinant enzyme)
pH range: 2.5-8.5 (activity range, profile overview, over 50% of activity at pH 3.5-6.5)
Temperature optimum: 60 °C (recombinant enzyme)
Temperature range: 10-80 °C (and below, activity profile overview, recombinant enzymes)
Cloning: gene appA or phyS, cloning from library, DNA and amino acid sequence determination and analysis, sequence comparisons and phylogenetic analysis, recombinant expression of extracellular His-tagged enzyme in Escherichia coli strain BL21(DE3) as non-glycosylated protein and of extracellular nontagged enzyme in Pichia pastoris strain GS115(his4) under control of the AOX1 promoter as glycosylated protein
Purification: recombinant non-glycosylated His-tagged enzyme from Escherichia coli strain BL21(DE3) by nickel affinity chromatography, recombinant glycosylated nontagged enzyme from Pichia pastoris strain GS115(his4) by cation exchange chromatography
Names used: AppA; AppAS; cf. EC 3.1.3.8 and 3.1.3.26; phyS; phytase